MNXR184031: alpha,alpha-trehalose synthase

Reaction: D-glucose (MNXM1364061) + NDP-alpha-D-glucoses (MNXM741135) = alpha,alpha-trehalose (MNXM1364185) + Nucleoside-Diphosphates (MNXM588202)
Mass and charge balanced.
Compounds:
- D-glucose (MNXM1364061; chebi:4167), C6H12O6, charge 0, SMILES OC[C@H]1OC(O)[C@H](O)[C@@H](O)[C@@H]1O
- NDP-alpha-D-glucoses (MNXM741135; seedM:cpd27652), C11H18O14P2*2, charge -2, SMILES [*][C@@H]1[C@H](O)[C@@H](COP(=O)([O-])OP(=O)([O-])O[C@H]2O[C@H](CO)[C@@H](O)[C@H](O)[C@H]2O)O[C@H]1[*]
- alpha,alpha-trehalose (MNXM1364185; chebi:16551), C12H22O11, charge 0, SMILES OC[C@H]1O[C@H](O[C@H]2O[C@H](CO)[C@@H](O)[C@H](O)[C@H]2O)[C@H](O)[C@@H](O)[C@@H]1O
- Nucleoside-Diphosphates (MNXM588202; seedM:cpd27685), C5H8O9P2*2, charge -2, SMILES [*][C@@H]1[C@H](O)[C@@H](COP(=O)([O-])OP(=O)([O-])O)O[C@H]1[*]
EC numbers: 2.4.1.245 (alpha,alpha-trehalose synthase)

The same reaction in each source database:
- ModelSEED rxn41403: D-Glucose + NDP-alpha-D-glucoses = TRHL + Nucleoside-Diphosphates
